Vancomycin (cpd04090) in ModelSEED biochemistry

formula C66H76Cl2N9O24, charge 1, mass 1448.0; SMILES C[NH2+][C@H](CC(C)C)C(=O)N[C@H]1C(=O)N[C@@H](CC(N)=O)C(=O)N[C@H]2C(=O)N[C@H]3C(=O)N[C@H](C(=O)N[C@H](C(=O)[O-])c4cc(O)cc(O)c4-c4cc3ccc4O)[C@H](O)c3ccc(c(Cl)c3)Oc3cc2cc(c3O[C@@H]2O[C@H](CO)[C@@H](O)[C@H](O)[C@H]2O[C@H]2C[C@](C)([NH3+])[C@H](O)[C@H](C)O2)Oc2ccc(cc2Cl)[C@H]1O; InChIKey MYPYJXKWCTUITO-LYRMYLQWSA-O

KEGG C06689, G01025, G09840; MetaCyc CPD-12245; ChEBI 76842

Formed in:
- H2O [inside] + ATP [inside] + Vancomycin [inside] => ADP [inside] + Phosphate [inside] + H+ [inside] + Vancomycin [outside] (rxn18706, EC 3.6.3.44)
- dTDP-L-vancosamine + devancosaminyl-vancomycin <=> H+ + dTDP + Vancomycin (rxn43141, EC 2.4.1.322)
- dTDP-L-vancosamine + Desvancosaminyl-vancomycin <=> H+ + dTDP + Vancomycin (rxn51085)